Causal activity model. Organism: Danio rerio.

1. estradiol binding, enabled by esr1 [direct assay: PMID 31437548]
2. nuclear estrogen receptor activity, enabled by esr1 [direct assay: PMID 31437548]
3. estradiol binding, enabled by esr2a [direct assay: PMID 31437548]
4. nuclear estrogen receptor activity, enabled by esr2a [direct assay: PMID 31437548]
5. estradiol binding, enabled by esr2b [direct assay: PMID 31437548]
6. nuclear estrogen receptor activity, enabled by esr2b [direct assay: PMID 31437548]

Gene products: esr1, esr2a, esr2b

Model: enabled by esr1 Drer